Organism: Rhizobium etli (strain ATCC 51251 / DSM 11541 / JCM 21823 / NBRC 15573 / CFN 42)

Sub-pathway: L-leucine from 3-methyl-2-oxobutanoate
Step 2 of 4: 3-isopropylmalate dehydratase large subunit, gene leuC (RHE_CH03965), UniProt Q2K376, EC 4.2.1.33
  (2R,3S)-3-isopropylmalate = (2S)-2-isopropylmalate [RHEA:32287]
  Cofactors: [4Fe-4S] cluster
  Evidence for the pathway: by sequence model
Step 2 of 4: 3-isopropylmalate dehydratase small subunit, gene leuD (RHE_CH04091), UniProt Q2K2V2, EC 4.2.1.33
  (2R,3S)-3-isopropylmalate = (2S)-2-isopropylmalate [RHEA:32287]
  Function: Catalyzes the isomerization between 2-isopropylmalate and 3-isopropylmalate, via the formation of 2-isopropylmaleate.
  Evidence for the pathway: by sequence model
Step 3 of 4: 3-isopropylmalate dehydrogenase, gene leuB (RHE_CH04093), UniProt Q2K2V0, EC 1.1.1.85
  (2R,3S)-3-isopropylmalate + NAD(+) = 4-methyl-2-oxopentanoate + CO2 + NADH [RHEA:32271]
  Cofactors: Mg(2+), Mn(2+)
  Location: Cytoplasm
  Evidence for the pathway: by sequence model

Pathway: L-leucine biosynthesis (amino-acid biosynthesis) in Rhizobium etli (strain ATCC 51251 / DSM 11541 / JCM 21823 / NBRC 15573 / CFN 42).
